Compound: Etoposide
KEGG compound C01576
Also called: VP-16

[Properties]
* Formula: C29H32O13
* Exact mass: 588.1843
* Mol weight: 588.55

[Pathways]
* Bile secretion (map04976)

[Comment]
* Same as: D00125

[Cross-references]
* CAS: 33419-42-0
* PubChem: 4733
* ChEBI: 4911
* PDB-CCD: EVP[PDBj]
* J-GLOBAL: J3.178J
